MNXR207058: reaction in the MetaNetX namespace

Reaction: Tyrosyl-Tryptophanyl-Phenylalanine + 2 H2O = L-tryptophan + L-phenylalanine + L-tyrosine
Mass and charge balanced.
Compounds:
- Tyrosyl-Tryptophanyl-Phenylalanine (MNXM1560796; vmhM:tyrtrpphe), C29H30N4O5, charge 0, SMILES NC(CC1=CC=C(O)C=C1)C(O)=NC(CC1=CNC2=CC=CC=C12)C(O)=NC(CC1=CC=CC=C1)C(=O)O
- H2O (WATER; mnx:WATER), H2O, charge 0, SMILES [H]O[H]
- L-tryptophan (MNXM741553; chebi:57912), C11H12N2O2, charge 0, SMILES [NH3+][C@@H](CC1=CNC2=C1C=CC=C2)C(=O)[O-]
- L-phenylalanine (MNXM741664; chebi:58095), C9H11NO2, charge 0, SMILES [NH3+][C@@H](CC1=CC=CC=C1)C(=O)[O-]
- L-tyrosine (MNXM76; chebi:58315), C9H11NO3, charge 0, SMILES [NH3+][C@@H](CC1=CC=C(O)C=C1)C(=O)[O-]

The same reaction in each source database:
- VMH TYRTRPPHEr: 2 Water + Tyrosyl-Tryptophanyl-Phenylalanine => L-tyrosine + L-tryptophan + L-phenylalanine
